RAB10 (Homo sapiens): relations recorded in Comparative Toxicogenomics Database

RAB10 is affected by 2,4-dibromophenyl 2,4,6-tribromophenyl ether [PMID 31675489]; 2-methylcholine [PMID 21179406]; 3,3',5,5'-tetrabromobisphenol A [PMID 31675489]; Bisphenol B [PMID 34186270]; FR900359 [PMID 37730182]; aflatoxin B1 [PMID 30157460]; benzo[a]pyrene [PMID 30157460]; benzo[a]pyrene diol epoxide I [PMID 19150397, 26238291]; bisphenol A [PMID 21786754, 30903817, 31675489, 33376534]; copper(II) sulfate [PMID 19549813]; cyclosporin A [PMID 20106945, 25562108]; decabromodiphenyl ether [PMID 31675489]; doxorubicin [PMID 29803840]; hydrogen peroxide [PMID 20044591]; ivermectin [PMID 32959892]; methyl methanesulfonate [PMID 23649840]; nickel atom [PMID 23195993]; paracetamol [PMID 21420995]; ribonucleotide; sodium arsenite [PMID 29319823]; sulforaphane [PMID 31838189]; valproic acid [PMID 23179753, 27188386]; zoledronic acid [PMID 28871336].